Target-pathway network, constructed in Cytoscape3.7.2 (https://cytoscape.org/), was built by the candidate targets and a pathway if the pathway was lighted at the target
Exploration in the mechanism of fucosterol for the treatment of non-small cell lung cancer based on network pharmacology and molecular docking. Xiaoling Li, et al. Sci Rep. 2021;11:4901. PMC7921686, F7

The Target-pathway network, constructed in Cytoscape3.7.2 (https://cytoscape.org/), was built by the candidate targets and a pathway if the pathway was lighted at the target. (Yellow nodes represent signaling pathway from enrichment analysis. Blue nodes represent the candidate targets in fucosterol. Red nodes represent the hub genes screened by PPI network.)

Possible Homo sapiens genes, matched automatically to the figure's text: KIT, MMP2, JAK3, HSP90AA1, IL2, CDK2, CASP3, MAPK8, PTPN11, MMP3, KDR, ERBB4, MDM2, RARA, PGR, BMP2
